MNXR198942: oligopeptide-transporting ATPase

Reaction: L-alanylglycine (MNXM1368447) [side 1] + H(+) (MNXM1) [side 1] + ADP (MNXM40333) [side 1] + phosphate (MNXM9) [side 1] = L-alanylglycine (MNXM1368447) [side 2] + ATP (MNXM3) [side 1] + H2O (WATER) [side 1]
Mass and charge balanced. Transport between compartments.
EC numbers: 3.6.3.23 (Transferred entry: 7.4.2.6); 3.A.1.5.-

The same reaction in each source database:
- ModelSEED rxn05542 (oligopeptide-transporting ATPase; 3.6.3.23-RXN.ce.metaexp.ALA-GLY_ALA-GLY; ATP phosphohydrolase (oligopeptide-importing); Dipeptide transport via ABC system (ala-gly); oligopeptide permease): H2O [inside] + ATP [inside] + L-alanylglycine [outside] = ADP [inside] + Phosphate [inside] + H+ [inside] + L-alanylglycine [inside]
